Pathway figure: Mitochondria-derived signaling pathways controlling muscle mass
Paper: Mitochondrial Quality Control and Muscle Mass Maintenance. Vanina Romanello, et al. Front Physiol. 2015;6:422. PMC4709858, Figure 2

Caption: Mitochondria-derived signaling pathways controlling muscle mass. Mitochondrial network accumulates damage when the mitochondrial quality control mechanisms are impaired. ROS produced by the defective organelles induces muscle atrophy through the activation of the JNK-FoxO signaling pathway and of ER stress. Moreover, the release of dangerous factors such as AIF, cytochrome c and ROS can induce apoptosis and/or necroptosis. The activation of the energy sensor AMPK by an increase in the AMP/ATP ratio inhibits mTOR and directly phosphorylates FoxO3 (Ser413 and Ser588) increasing its transcriptional activity, affecting muscle mass. The dashed line indicates a mechanism that needs more studies.
